Regulator: RNF115
Type: protein
Organism: Homo sapiens
Identifier: Q9Y4L5
Protein name: E3 ubiquitin-protein ligase RNF115

Targets:
RNF115 destabilizes EGFR by polyubiquitination. PMID 23418353
RNF115 destabilizes MYC by ubiquitination at Thr58. PMID 22844532